Pathway figure: Ferroptosis in CIRI
Paper: Protective Effect of Chinese Herbal Medicine on Cerebral Ischemia-Reperfusion Injury by Regulating Ferroptosis. Shengping Luo, et al. Drug Des Devel Ther. 2026;20(NA). PMC13007381, F3
Automatic matches of the figure's words to Homo sapiens gene names (unchecked): STEAP3, GPX4, LPCAT3, NCOA4, ACSL4

Caption: Mechanism of Ferroptosis in CIRI. Ischemia and hypoxia activate HIF-1α, which promotes TfR1-mediated iron uptake. Upon reperfusion, ferritinophagy and BBB disruption synergistically cause intracellular iron overload, providing an abundant substrate for the Fenton reaction and leading to ROS generation.97–99 Restoration of blood flow during reperfusion further induces massive ROS production through mitochondrial dysfunction, activation of XO and PLA2, and neutrophil infiltration.100,101 ROS then drives lipid peroxidation via enzymatic pathways, such as the oxidation of PUFAs by ALOX, and non-enzymatic mechanisms, such as the Fenton reaction.102–104 Concurrently, ATP depletion disrupts ionic homeostasis and suppresses System xc-mediated cystine uptake, thereby impairing GSH synthesis and reducing GPX4 activity. Consequently, lipid peroxides cannot be effectively cleared, culminating in ferroptosis.105–107
